Lipoteichoic acid biosynthesis in Streptococcus uberis (strain ATCC BAA-854 / 0140J)

Class: Cell wall biogenesis

Member: D-alanyl carrier protein, gene dltC (SUB1147), UniProt B9DSG7
  Location: Cytoplasm
  Function: Carrier protein involved in the D-alanylation of lipoteichoic acid (LTA). The loading of thioester-linked D-alanine onto DltC is catalyzed by D-alanine--D-alanyl carrier protein ligase DltA. The DltC-carried D-alanyl group is further transferred to cell membrane phosphatidylglycerol (PG) by forming an ester bond, probably catalyzed by DltD. D-alanylation of LTA plays an important role in modulating the properties of the cell wall in Gram-positive bacteria, influencing the net charge of the cell wall.
  Evidence for the pathway: by sequence model
